Glycerophospholipid metabolism in Ogataea polymorpha (part 1 of 3)
Subsystem of hanpo-GEM, a genome-scale metabolic model of Ogataea polymorpha. It holds 271 reactions and 8 genes.

1. choline kinase, EC 2.7.1.32
   ATP + choline -> ADP + choline phosphate + H+  (cytoplasm)
   Genes: Hanpo2_16205
   Evidence: PMID 10329685

2. choline phosphate cytididyltransferase, EC 2.7.7.15
   choline phosphate + CTP + H+ -> CDP-choline + diphosphate  (cytoplasm)
   Genes: Hanpo2_76390

3. ethanolamine kinase, EC 2.7.1.32, 2.7.1.82
   ATP + ethanolamine -> ADP + H+ + O-phosphoethanolamine  (cytoplasm)
   Genes: Hanpo2_16205
   Evidence: PMID 9506987

4. phosphoethanolamine cytidyltransferase, EC 2.7.7.14
   CTP + H+ + O-phosphoethanolamine -> CDP-ethanolamine + diphosphate  (cytoplasm)
   Genes: Hanpo2_16355

5. glycerol-3-phosphate dehydrogenase (NAD), EC 1.1.1.8
   dihydroxyacetone phosphate + H+ + NADH -> glycerol 3-phosphate + NAD  (cytoplasm)
   Genes: Hanpo2_16566
   Evidence: PMID 8196651

6. CL synthase (1-16:0, 2-16:1, 3-16:0, 4-16:1), mitochondrial membrane, EC 2.7.8.41
   CDP-diacylglycerol (1-16:0, 2-16:1) + phosphatidylglycerol (1-16:0, 2-16:1) -> H+ + CMP + cardiolipin (1-16:0, 2-16:1, 3-16:0, 4-16:1)  (mitochondrial membrane)
   Genes: Hanpo2_97158
   Evidence: PMID 22345606

7. CL (1-16:0, 2-16:1, 3-16:0, 4-16:1) phospholipase (1-position), mitochondrial membrane, EC 3.5.1.-
   H2O + cardiolipin (1-16:0, 2-16:1, 3-16:0, 4-16:1) -> H+ + monolysocardiolipin (2-16:1, 3-16:0, 4-16:1) + palmitate  (mitochondrial membrane)
   Genes: Hanpo2_44972
   Evidence: PMID 22345606

8. MLCL (2-16:1, 3-16:0, 4-16:1):PC (1-16:0, 2-16:1) acyltransferase, mitochondrial membrane, EC 2.3.1.23
   monolysocardiolipin (2-16:1, 3-16:0, 4-16:1) + phosphatidylcholine (1-16:0, 2-16:1) <-> cardiolipin (1-16:1, 2-16:1, 3-16:0, 4-16:1) + 1-acylglycerophosphocholine (16:0)  (mitochondrial membrane)
   Genes: Hanpo2_17521
   Evidence: PMID 22345606

9. CL (1-16:1, 2-16:1, 3-16:0, 4-16:1) phospholipase (3-position), mitochondrial membrane, EC 3.5.1.-
   H2O + cardiolipin (1-16:1, 2-16:1, 3-16:0, 4-16:1) -> H+ + palmitate + monolysocardiolipin (1-16:1, 2-16:1, 4-16:1)  (mitochondrial membrane)
   Genes: Hanpo2_44972
   Evidence: PMID 22345606

10. MLCL (1-16:1, 2-16:1, 4-16:1):PC (1-16:0, 2-16:1) acyltransferase, mitochondrial membrane, EC 2.3.1.23
   monolysocardiolipin (1-16:1, 2-16:1, 4-16:1) + phosphatidylcholine (1-16:0, 2-16:1) <-> cardiolipin (1-16:1, 2-16:1, 3-16:1, 4-16:1) + 1-acylglycerophosphocholine (16:0)  (mitochondrial membrane)
   Genes: Hanpo2_17521
   Evidence: PMID 22345606

11. MLCL (2-16:1, 3-16:1, 4-16:1):PC (1-16:0, 2-16:1) acyltransferase, mitochondrial membrane, EC 2.3.1.23
   monolysocardiolipin (2-16:1, 3-16:1, 4-16:1) + phosphatidylcholine (1-16:0, 2-16:1) <-> cardiolipin (1-16:1, 2-16:1, 3-16:1, 4-16:1) + 1-acylglycerophosphocholine (16:0)  (mitochondrial membrane)
   Genes: Hanpo2_17521
   Evidence: PMID 22345606

12. MLCL (2-16:1, 3-16:1, 4-16:1):PC (1-16:1, 2-16:1) acyltransferase, mitochondrial membrane, EC 2.3.1.23
   monolysocardiolipin (2-16:1, 3-16:1, 4-16:1) + phosphatidylcholine (1-16:1, 2-16:1) <-> cardiolipin (1-16:1, 2-16:1, 3-16:1, 4-16:1) + 1-acylglycerophosphocholine (16:1)  (mitochondrial membrane)
   Genes: Hanpo2_17521
   Evidence: PMID 22345606

13. MLCL (2-16:1, 3-16:1, 4-16:1):PC (1-18:0, 2-16:1) acyltransferase, mitochondrial membrane, EC 2.3.1.23
   monolysocardiolipin (2-16:1, 3-16:1, 4-16:1) + phosphatidylcholine (1-18:0, 2-16:1) <-> cardiolipin (1-16:1, 2-16:1, 3-16:1, 4-16:1) + 1-acylglycerophosphocholine (18:0)  (mitochondrial membrane)
   Genes: Hanpo2_17521
   Evidence: PMID 22345606

14. MLCL (2-16:1, 3-16:1, 4-16:1):PC (1-18:1, 2-16:1) acyltransferase, mitochondrial membrane, EC 2.3.1.23
   monolysocardiolipin (2-16:1, 3-16:1, 4-16:1) + phosphatidylcholine (1-18:1, 2-16:1) <-> cardiolipin (1-16:1, 2-16:1, 3-16:1, 4-16:1) + 1-acylglycerophosphocholine (18:1)  (mitochondrial membrane)
   Genes: Hanpo2_17521
   Evidence: PMID 22345606

15. MLCL (1-16:1, 2-16:1, 4-16:1):PC (1-16:1, 2-16:1) acyltransferase, mitochondrial membrane, EC 2.3.1.23
   monolysocardiolipin (1-16:1, 2-16:1, 4-16:1) + phosphatidylcholine (1-16:1, 2-16:1) <-> cardiolipin (1-16:1, 2-16:1, 3-16:1, 4-16:1) + 1-acylglycerophosphocholine (16:1)  (mitochondrial membrane)
   Genes: Hanpo2_17521
   Evidence: PMID 22345606

16. MLCL (1-16:1, 2-16:1, 4-16:1):PC (1-18:0, 2-16:1) acyltransferase, mitochondrial membrane, EC 2.3.1.23
   monolysocardiolipin (1-16:1, 2-16:1, 4-16:1) + phosphatidylcholine (1-18:0, 2-16:1) <-> cardiolipin (1-16:1, 2-16:1, 3-16:1, 4-16:1) + 1-acylglycerophosphocholine (18:0)  (mitochondrial membrane)
   Genes: Hanpo2_17521
   Evidence: PMID 22345606

17. MLCL (1-16:1, 2-16:1, 4-16:1):PC (1-18:1, 2-16:1) acyltransferase, mitochondrial membrane, EC 2.3.1.23
   monolysocardiolipin (1-16:1, 2-16:1, 4-16:1) + phosphatidylcholine (1-18:1, 2-16:1) <-> cardiolipin (1-16:1, 2-16:1, 3-16:1, 4-16:1) + 1-acylglycerophosphocholine (18:1)  (mitochondrial membrane)
   Genes: Hanpo2_17521
   Evidence: PMID 22345606

18. MLCL (2-16:1, 3-16:0, 4-16:1):PC (1-18:1, 2-16:1) acyltransferase, mitochondrial membrane, EC 2.3.1.23
   monolysocardiolipin (2-16:1, 3-16:0, 4-16:1) + phosphatidylcholine (1-18:1, 2-16:1) <-> cardiolipin (1-16:1, 2-16:1, 3-16:0, 4-16:1) + 1-acylglycerophosphocholine (18:1)  (mitochondrial membrane)
   Genes: Hanpo2_17521
   Evidence: PMID 22345606

19. MLCL (2-16:1, 3-16:0, 4-16:1):PC (1-16:1, 2-16:1) acyltransferase, mitochondrial membrane, EC 2.3.1.23
   monolysocardiolipin (2-16:1, 3-16:0, 4-16:1) + phosphatidylcholine (1-16:1, 2-16:1) <-> cardiolipin (1-16:1, 2-16:1, 3-16:0, 4-16:1) + 1-acylglycerophosphocholine (16:1)  (mitochondrial membrane)
   Genes: Hanpo2_17521
   Evidence: PMID 22345606

20. MLCL (2-16:1, 3-16:0, 4-16:1):PC (1-18:0, 2-16:1) acyltransferase, mitochondrial membrane, EC 2.3.1.23
   monolysocardiolipin (2-16:1, 3-16:0, 4-16:1) + phosphatidylcholine (1-18:0, 2-16:1) <-> cardiolipin (1-16:1, 2-16:1, 3-16:0, 4-16:1) + 1-acylglycerophosphocholine (18:0)  (mitochondrial membrane)
   Genes: Hanpo2_17521
   Evidence: PMID 22345606

21. MLCL (2-16:1, 3-16:0, 4-16:1):PC (1-18:0, 2-18:1) acyltransferase, mitochondrial membrane, EC 2.3.1.23
   monolysocardiolipin (2-16:1, 3-16:0, 4-16:1) + phosphatidylcholine (1-18:0, 2-18:1) <-> cardiolipin (1-18:1, 2-16:1, 3-16:0, 4-16:1) + 1-acylglycerophosphocholine (18:0)  (mitochondrial membrane)
   Genes: Hanpo2_17521
   Evidence: PMID 22345606

22. CL (1-18:1, 2-16:1, 3-16:0, 4-16:1) phospholipase (3-position), mitochondrial membrane, EC 3.5.1.-
   H2O + cardiolipin (1-18:1, 2-16:1, 3-16:0, 4-16:1) -> H+ + palmitate + monolysocardiolipin (1-18:1, 2-16:1, 4-16:1)  (mitochondrial membrane)
   Genes: Hanpo2_44972
   Evidence: PMID 22345606

23. MLCL (1-18:1, 2-16:1, 4-16:1):PC (1-16:0, 2-16:1) acyltransferase, mitochondrial membrane, EC 2.3.1.23
   monolysocardiolipin (1-18:1, 2-16:1, 4-16:1) + phosphatidylcholine (1-16:0, 2-16:1) <-> cardiolipin (1-18:1, 2-16:1, 3-16:1, 4-16:1) + 1-acylglycerophosphocholine (16:0)  (mitochondrial membrane)
   Genes: Hanpo2_17521
   Evidence: PMID 22345606

24. MLCL (2-16:1, 3-16:1, 4-16:1):PC (1-16:0, 2-18:1) acyltransferase, mitochondrial membrane, EC 2.3.1.23
   monolysocardiolipin (2-16:1, 3-16:1, 4-16:1) + phosphatidylcholine (1-16:0, 2-18:1) <-> cardiolipin (1-18:1, 2-16:1, 3-16:1, 4-16:1) + 1-acylglycerophosphocholine (16:0)  (mitochondrial membrane)
   Genes: Hanpo2_17521
   Evidence: PMID 22345606

25. MLCL (2-16:1, 3-16:1, 4-16:1):PC (1-16:1, 2-18:1) acyltransferase, mitochondrial membrane, EC 2.3.1.23
   monolysocardiolipin (2-16:1, 3-16:1, 4-16:1) + phosphatidylcholine (1-16:1, 2-18:1) <-> cardiolipin (1-18:1, 2-16:1, 3-16:1, 4-16:1) + 1-acylglycerophosphocholine (16:1)  (mitochondrial membrane)
   Genes: Hanpo2_17521
   Evidence: PMID 22345606

26. MLCL (2-16:1, 3-16:1, 4-16:1):PC (1-18:0, 2-18:1) acyltransferase, mitochondrial membrane, EC 2.3.1.23
   monolysocardiolipin (2-16:1, 3-16:1, 4-16:1) + phosphatidylcholine (1-18:0, 2-18:1) <-> cardiolipin (1-18:1, 2-16:1, 3-16:1, 4-16:1) + 1-acylglycerophosphocholine (18:0)  (mitochondrial membrane)
   Genes: Hanpo2_17521
   Evidence: PMID 22345606

27. MLCL (2-16:1, 3-16:1, 4-16:1):PC (1-18:1, 2-18:1) acyltransferase, mitochondrial membrane, EC 2.3.1.23
   monolysocardiolipin (2-16:1, 3-16:1, 4-16:1) + phosphatidylcholine (1-18:1, 2-18:1) <-> cardiolipin (1-18:1, 2-16:1, 3-16:1, 4-16:1) + 1-acylglycerophosphocholine (18:1)  (mitochondrial membrane)
   Genes: Hanpo2_17521
   Evidence: PMID 22345606

28. MLCL (1-18:1, 2-16:1, 4-16:1):PC (1-16:1, 2-16:1) acyltransferase, mitochondrial membrane, EC 2.3.1.23
   monolysocardiolipin (1-18:1, 2-16:1, 4-16:1) + phosphatidylcholine (1-16:1, 2-16:1) <-> cardiolipin (1-18:1, 2-16:1, 3-16:1, 4-16:1) + 1-acylglycerophosphocholine (16:1)  (mitochondrial membrane)
   Genes: Hanpo2_17521
   Evidence: PMID 22345606

29. MLCL (1-18:1, 2-16:1, 4-16:1):PC (1-18:0, 2-16:1) acyltransferase, mitochondrial membrane, EC 2.3.1.23
   monolysocardiolipin (1-18:1, 2-16:1, 4-16:1) + phosphatidylcholine (1-18:0, 2-16:1) <-> cardiolipin (1-18:1, 2-16:1, 3-16:1, 4-16:1) + 1-acylglycerophosphocholine (18:0)  (mitochondrial membrane)
   Genes: Hanpo2_17521
   Evidence: PMID 22345606

30. MLCL (1-18:1, 2-16:1, 4-16:1):PC (1-18:1, 2-16:1) acyltransferase, mitochondrial membrane, EC 2.3.1.23
   monolysocardiolipin (1-18:1, 2-16:1, 4-16:1) + phosphatidylcholine (1-18:1, 2-16:1) <-> cardiolipin (1-18:1, 2-16:1, 3-16:1, 4-16:1) + 1-acylglycerophosphocholine (18:1)  (mitochondrial membrane)
   Genes: Hanpo2_17521
   Evidence: PMID 22345606

31. MLCL (2-16:1, 3-16:0, 4-16:1):PC (1-18:1, 2-18:1) acyltransferase, mitochondrial membrane, EC 2.3.1.23
   monolysocardiolipin (2-16:1, 3-16:0, 4-16:1) + phosphatidylcholine (1-18:1, 2-18:1) <-> cardiolipin (1-18:1, 2-16:1, 3-16:0, 4-16:1) + 1-acylglycerophosphocholine (18:1)  (mitochondrial membrane)
   Genes: Hanpo2_17521
   Evidence: PMID 22345606

32. MLCL (2-16:1, 3-16:0, 4-16:1):PC (1-16:0, 2-18:1) acyltransferase, mitochondrial membrane, EC 2.3.1.23
   monolysocardiolipin (2-16:1, 3-16:0, 4-16:1) + phosphatidylcholine (1-16:0, 2-18:1) <-> cardiolipin (1-18:1, 2-16:1, 3-16:0, 4-16:1) + 1-acylglycerophosphocholine (16:0)  (mitochondrial membrane)
   Genes: Hanpo2_17521
   Evidence: PMID 22345606

33. MLCL (2-16:1, 3-16:0, 4-16:1):PC (1-16:1, 2-18:1) acyltransferase, mitochondrial membrane, EC 2.3.1.23
   monolysocardiolipin (2-16:1, 3-16:0, 4-16:1) + phosphatidylcholine (1-16:1, 2-18:1) <-> cardiolipin (1-18:1, 2-16:1, 3-16:0, 4-16:1) + 1-acylglycerophosphocholine (16:1)  (mitochondrial membrane)
   Genes: Hanpo2_17521
   Evidence: PMID 22345606

34. MLCL (2-16:1, 3-18:0, 4-16:1):PC (1-16:1, 2-16:1) acyltransferase, mitochondrial membrane, EC 2.3.1.23
   monolysocardiolipin (2-16:1, 3-18:0, 4-16:1) + phosphatidylcholine (1-16:1, 2-16:1) <-> cardiolipin (1-16:1, 2-16:1, 3-18:0, 4-16:1) + 1-acylglycerophosphocholine (16:1)  (mitochondrial membrane)
   Genes: Hanpo2_17521
   Evidence: PMID 22345606

35. CL (1-16:1, 2-16:1, 3-18:0, 4-16:1) phospholipase (3-position), mitochondrial membrane, EC 3.5.1.-
   H2O + cardiolipin (1-16:1, 2-16:1, 3-18:0, 4-16:1) -> H+ + stearate + monolysocardiolipin (1-16:1, 2-16:1, 4-16:1)  (mitochondrial membrane)
   Genes: Hanpo2_44972
   Evidence: PMID 22345606

36. MLCL (1-16:1, 2-16:1, 4-16:1):PC (1-16:0, 2-18:1) acyltransferase, mitochondrial membrane, EC 2.3.1.23
   monolysocardiolipin (1-16:1, 2-16:1, 4-16:1) + phosphatidylcholine (1-16:0, 2-18:1) <-> cardiolipin (1-16:1, 2-16:1, 3-18:1, 4-16:1) + 1-acylglycerophosphocholine (16:0)  (mitochondrial membrane)
   Genes: Hanpo2_17521
   Evidence: PMID 22345606

37. MLCL (2-16:1, 3-18:1, 4-16:1):PC (1-16:0, 2-16:1) acyltransferase, mitochondrial membrane, EC 2.3.1.23
   monolysocardiolipin (2-16:1, 3-18:1, 4-16:1) + phosphatidylcholine (1-16:0, 2-16:1) <-> cardiolipin (1-16:1, 2-16:1, 3-18:1, 4-16:1) + 1-acylglycerophosphocholine (16:0)  (mitochondrial membrane)
   Genes: Hanpo2_17521
   Evidence: PMID 22345606

38. MLCL (2-16:1, 3-18:1, 4-16:1):PC (1-16:1, 2-16:1) acyltransferase, mitochondrial membrane, EC 2.3.1.23
   monolysocardiolipin (2-16:1, 3-18:1, 4-16:1) + phosphatidylcholine (1-16:1, 2-16:1) <-> cardiolipin (1-16:1, 2-16:1, 3-18:1, 4-16:1) + 1-acylglycerophosphocholine (16:1)  (mitochondrial membrane)
   Genes: Hanpo2_17521
   Evidence: PMID 22345606

39. MLCL (2-16:1, 3-18:1, 4-16:1):PC (1-18:0, 2-16:1) acyltransferase, mitochondrial membrane, EC 2.3.1.23
   monolysocardiolipin (2-16:1, 3-18:1, 4-16:1) + phosphatidylcholine (1-18:0, 2-16:1) <-> cardiolipin (1-16:1, 2-16:1, 3-18:1, 4-16:1) + 1-acylglycerophosphocholine (18:0)  (mitochondrial membrane)
   Genes: Hanpo2_17521
   Evidence: PMID 22345606

40. MLCL (2-16:1, 3-18:1, 4-16:1):PC (1-18:1, 2-16:1) acyltransferase, mitochondrial membrane, EC 2.3.1.23
   monolysocardiolipin (2-16:1, 3-18:1, 4-16:1) + phosphatidylcholine (1-18:1, 2-16:1) <-> cardiolipin (1-16:1, 2-16:1, 3-18:1, 4-16:1) + 1-acylglycerophosphocholine (18:1)  (mitochondrial membrane)
   Genes: Hanpo2_17521
   Evidence: PMID 22345606

41. MLCL (1-16:1, 2-16:1, 4-16:1):PC (1-16:1, 2-18:1) acyltransferase, mitochondrial membrane, EC 2.3.1.23
   monolysocardiolipin (1-16:1, 2-16:1, 4-16:1) + phosphatidylcholine (1-16:1, 2-18:1) <-> cardiolipin (1-16:1, 2-16:1, 3-18:1, 4-16:1) + 1-acylglycerophosphocholine (16:1)  (mitochondrial membrane)
   Genes: Hanpo2_17521
   Evidence: PMID 22345606

42. MLCL (1-16:1, 2-16:1, 4-16:1):PC (1-18:0, 2-18:1) acyltransferase, mitochondrial membrane, EC 2.3.1.23
   monolysocardiolipin (1-16:1, 2-16:1, 4-16:1) + phosphatidylcholine (1-18:0, 2-18:1) <-> cardiolipin (1-16:1, 2-16:1, 3-18:1, 4-16:1) + 1-acylglycerophosphocholine (18:0)  (mitochondrial membrane)
   Genes: Hanpo2_17521
   Evidence: PMID 22345606

43. MLCL (1-16:1, 2-16:1, 4-16:1):PC (1-18:1, 2-18:1) acyltransferase, mitochondrial membrane, EC 2.3.1.23
   monolysocardiolipin (1-16:1, 2-16:1, 4-16:1) + phosphatidylcholine (1-18:1, 2-18:1) <-> cardiolipin (1-16:1, 2-16:1, 3-18:1, 4-16:1) + 1-acylglycerophosphocholine (18:1)  (mitochondrial membrane)
   Genes: Hanpo2_17521
   Evidence: PMID 22345606

44. MLCL (2-16:1, 3-18:0, 4-16:1):PC (1-18:1, 2-16:1) acyltransferase, mitochondrial membrane, EC 2.3.1.23
   monolysocardiolipin (2-16:1, 3-18:0, 4-16:1) + phosphatidylcholine (1-18:1, 2-16:1) <-> cardiolipin (1-16:1, 2-16:1, 3-18:0, 4-16:1) + 1-acylglycerophosphocholine (18:1)  (mitochondrial membrane)
   Genes: Hanpo2_17521
   Evidence: PMID 22345606

45. MLCL (2-16:1, 3-18:0, 4-16:1):PC (1-16:0, 2-16:1) acyltransferase, mitochondrial membrane, EC 2.3.1.23
   monolysocardiolipin (2-16:1, 3-18:0, 4-16:1) + phosphatidylcholine (1-16:0, 2-16:1) <-> cardiolipin (1-16:1, 2-16:1, 3-18:0, 4-16:1) + 1-acylglycerophosphocholine (16:0)  (mitochondrial membrane)
   Genes: Hanpo2_17521
   Evidence: PMID 22345606

46. MLCL (2-16:1, 3-18:0, 4-16:1):PC (1-18:0, 2-16:1) acyltransferase, mitochondrial membrane, EC 2.3.1.23
   monolysocardiolipin (2-16:1, 3-18:0, 4-16:1) + phosphatidylcholine (1-18:0, 2-16:1) <-> cardiolipin (1-16:1, 2-16:1, 3-18:0, 4-16:1) + 1-acylglycerophosphocholine (18:0)  (mitochondrial membrane)
   Genes: Hanpo2_17521
   Evidence: PMID 22345606

47. MLCL (2-16:1, 3-18:0, 4-16:1):PC (1-18:0, 2-18:1) acyltransferase, mitochondrial membrane, EC 2.3.1.23
   monolysocardiolipin (2-16:1, 3-18:0, 4-16:1) + phosphatidylcholine (1-18:0, 2-18:1) <-> cardiolipin (1-18:1, 2-16:1, 3-18:0, 4-16:1) + 1-acylglycerophosphocholine (18:0)  (mitochondrial membrane)
   Genes: Hanpo2_17521
   Evidence: PMID 22345606

48. CL (1-18:1, 2-16:1, 3-18:0, 4-16:1) phospholipase (3-position), mitochondrial membrane, EC 3.5.1.-
   H2O + cardiolipin (1-18:1, 2-16:1, 3-18:0, 4-16:1) -> H+ + stearate + monolysocardiolipin (1-18:1, 2-16:1, 4-16:1)  (mitochondrial membrane)
   Genes: Hanpo2_44972
   Evidence: PMID 22345606

49. MLCL (1-18:1, 2-16:1, 4-16:1):PC (1-16:0, 2-18:1) acyltransferase, mitochondrial membrane, EC 2.3.1.23
   monolysocardiolipin (1-18:1, 2-16:1, 4-16:1) + phosphatidylcholine (1-16:0, 2-18:1) <-> cardiolipin (1-18:1, 2-16:1, 3-18:1, 4-16:1) + 1-acylglycerophosphocholine (16:0)  (mitochondrial membrane)
   Genes: Hanpo2_17521
   Evidence: PMID 22345606

50. MLCL (2-16:1, 3-18:1, 4-16:1):PC (1-16:0, 2-18:1) acyltransferase, mitochondrial membrane, EC 2.3.1.23
   monolysocardiolipin (2-16:1, 3-18:1, 4-16:1) + phosphatidylcholine (1-16:0, 2-18:1) <-> cardiolipin (1-18:1, 2-16:1, 3-18:1, 4-16:1) + 1-acylglycerophosphocholine (16:0)  (mitochondrial membrane)
   Genes: Hanpo2_17521
   Evidence: PMID 22345606

51. MLCL (2-16:1, 3-18:1, 4-16:1):PC (1-16:1, 2-18:1) acyltransferase, mitochondrial membrane, EC 2.3.1.23
   monolysocardiolipin (2-16:1, 3-18:1, 4-16:1) + phosphatidylcholine (1-16:1, 2-18:1) <-> cardiolipin (1-18:1, 2-16:1, 3-18:1, 4-16:1) + 1-acylglycerophosphocholine (16:1)  (mitochondrial membrane)
   Genes: Hanpo2_17521
   Evidence: PMID 22345606

52. MLCL (2-16:1, 3-18:1, 4-16:1):PC (1-18:0, 2-18:1) acyltransferase, mitochondrial membrane, EC 2.3.1.23
   monolysocardiolipin (2-16:1, 3-18:1, 4-16:1) + phosphatidylcholine (1-18:0, 2-18:1) <-> cardiolipin (1-18:1, 2-16:1, 3-18:1, 4-16:1) + 1-acylglycerophosphocholine (18:0)  (mitochondrial membrane)
   Genes: Hanpo2_17521
   Evidence: PMID 22345606

53. MLCL (2-16:1, 3-18:1, 4-16:1):PC (1-18:1, 2-18:1) acyltransferase, mitochondrial membrane, EC 2.3.1.23
   monolysocardiolipin (2-16:1, 3-18:1, 4-16:1) + phosphatidylcholine (1-18:1, 2-18:1) <-> cardiolipin (1-18:1, 2-16:1, 3-18:1, 4-16:1) + 1-acylglycerophosphocholine (18:1)  (mitochondrial membrane)
   Genes: Hanpo2_17521
   Evidence: PMID 22345606

54. MLCL (1-18:1, 2-16:1, 4-16:1):PC (1-16:1, 2-18:1) acyltransferase, mitochondrial membrane, EC 2.3.1.23
   monolysocardiolipin (1-18:1, 2-16:1, 4-16:1) + phosphatidylcholine (1-16:1, 2-18:1) <-> cardiolipin (1-18:1, 2-16:1, 3-18:1, 4-16:1) + 1-acylglycerophosphocholine (16:1)  (mitochondrial membrane)
   Genes: Hanpo2_17521
   Evidence: PMID 22345606

55. MLCL (1-18:1, 2-16:1, 4-16:1):PC (1-18:0, 2-18:1) acyltransferase, mitochondrial membrane, EC 2.3.1.23
   monolysocardiolipin (1-18:1, 2-16:1, 4-16:1) + phosphatidylcholine (1-18:0, 2-18:1) <-> cardiolipin (1-18:1, 2-16:1, 3-18:1, 4-16:1) + 1-acylglycerophosphocholine (18:0)  (mitochondrial membrane)
   Genes: Hanpo2_17521
   Evidence: PMID 22345606

56. MLCL (1-18:1, 2-16:1, 4-16:1):PC (1-18:1, 2-18:1) acyltransferase, mitochondrial membrane, EC 2.3.1.23
   monolysocardiolipin (1-18:1, 2-16:1, 4-16:1) + phosphatidylcholine (1-18:1, 2-18:1) <-> cardiolipin (1-18:1, 2-16:1, 3-18:1, 4-16:1) + 1-acylglycerophosphocholine (18:1)  (mitochondrial membrane)
   Genes: Hanpo2_17521
   Evidence: PMID 22345606

57. MLCL (2-16:1, 3-18:0, 4-16:1):PC (1-18:1, 2-18:1) acyltransferase, mitochondrial membrane, EC 2.3.1.23
   monolysocardiolipin (2-16:1, 3-18:0, 4-16:1) + phosphatidylcholine (1-18:1, 2-18:1) <-> cardiolipin (1-18:1, 2-16:1, 3-18:0, 4-16:1) + 1-acylglycerophosphocholine (18:1)  (mitochondrial membrane)
   Genes: Hanpo2_17521
   Evidence: PMID 22345606

58. MLCL (2-16:1, 3-18:0, 4-16:1):PC (1-16:0, 2-18:1) acyltransferase, mitochondrial membrane, EC 2.3.1.23
   monolysocardiolipin (2-16:1, 3-18:0, 4-16:1) + phosphatidylcholine (1-16:0, 2-18:1) <-> cardiolipin (1-18:1, 2-16:1, 3-18:0, 4-16:1) + 1-acylglycerophosphocholine (16:0)  (mitochondrial membrane)
   Genes: Hanpo2_17521
   Evidence: PMID 22345606

59. MLCL (2-16:1, 3-18:0, 4-16:1):PC (1-16:1, 2-18:1) acyltransferase, mitochondrial membrane, EC 2.3.1.23
   monolysocardiolipin (2-16:1, 3-18:0, 4-16:1) + phosphatidylcholine (1-16:1, 2-18:1) <-> cardiolipin (1-18:1, 2-16:1, 3-18:0, 4-16:1) + 1-acylglycerophosphocholine (16:1)  (mitochondrial membrane)
   Genes: Hanpo2_17521
   Evidence: PMID 22345606

60. MLCL (2-16:1, 3-16:0, 4-18:1):PC (1-16:1, 2-16:1) acyltransferase, mitochondrial membrane, EC 2.3.1.23
   monolysocardiolipin (2-16:1, 3-16:0, 4-18:1) + phosphatidylcholine (1-16:1, 2-16:1) <-> cardiolipin (1-16:1, 2-16:1, 3-16:0, 4-18:1) + 1-acylglycerophosphocholine (16:1)  (mitochondrial membrane)
   Genes: Hanpo2_17521
   Evidence: PMID 22345606

61. CL (1-16:1, 2-16:1, 3-16:0, 4-18:1) phospholipase (3-position), mitochondrial membrane, EC 3.5.1.-
   H2O + cardiolipin (1-16:1, 2-16:1, 3-16:0, 4-18:1) -> H+ + palmitate + monolysocardiolipin (1-16:1, 2-16:1, 4-18:1)  (mitochondrial membrane)
   Genes: Hanpo2_44972
   Evidence: PMID 22345606

62. MLCL (1-16:1, 2-16:1, 4-18:1):PC (1-16:0, 2-16:1) acyltransferase, mitochondrial membrane, EC 2.3.1.23
   monolysocardiolipin (1-16:1, 2-16:1, 4-18:1) + phosphatidylcholine (1-16:0, 2-16:1) <-> cardiolipin (1-16:1, 2-16:1, 3-16:1, 4-18:1) + 1-acylglycerophosphocholine (16:0)  (mitochondrial membrane)
   Genes: Hanpo2_17521
   Evidence: PMID 22345606

63. MLCL (2-16:1, 3-16:1, 4-18:1):PC (1-16:0, 2-16:1) acyltransferase, mitochondrial membrane, EC 2.3.1.23
   monolysocardiolipin (2-16:1, 3-16:1, 4-18:1) + phosphatidylcholine (1-16:0, 2-16:1) <-> cardiolipin (1-16:1, 2-16:1, 3-16:1, 4-18:1) + 1-acylglycerophosphocholine (16:0)  (mitochondrial membrane)
   Genes: Hanpo2_17521
   Evidence: PMID 22345606

64. MLCL (2-16:1, 3-16:1, 4-18:1):PC (1-16:1, 2-16:1) acyltransferase, mitochondrial membrane, EC 2.3.1.23
   monolysocardiolipin (2-16:1, 3-16:1, 4-18:1) + phosphatidylcholine (1-16:1, 2-16:1) <-> cardiolipin (1-16:1, 2-16:1, 3-16:1, 4-18:1) + 1-acylglycerophosphocholine (16:1)  (mitochondrial membrane)
   Genes: Hanpo2_17521
   Evidence: PMID 22345606

65. MLCL (2-16:1, 3-16:1, 4-18:1):PC (1-18:0, 2-16:1) acyltransferase, mitochondrial membrane, EC 2.3.1.23
   monolysocardiolipin (2-16:1, 3-16:1, 4-18:1) + phosphatidylcholine (1-18:0, 2-16:1) <-> cardiolipin (1-16:1, 2-16:1, 3-16:1, 4-18:1) + 1-acylglycerophosphocholine (18:0)  (mitochondrial membrane)
   Genes: Hanpo2_17521
   Evidence: PMID 22345606

66. MLCL (2-16:1, 3-16:1, 4-18:1):PC (1-18:1, 2-16:1) acyltransferase, mitochondrial membrane, EC 2.3.1.23
   monolysocardiolipin (2-16:1, 3-16:1, 4-18:1) + phosphatidylcholine (1-18:1, 2-16:1) <-> cardiolipin (1-16:1, 2-16:1, 3-16:1, 4-18:1) + 1-acylglycerophosphocholine (18:1)  (mitochondrial membrane)
   Genes: Hanpo2_17521
   Evidence: PMID 22345606

67. MLCL (1-16:1, 2-16:1, 4-18:1):PC (1-16:1, 2-16:1) acyltransferase, mitochondrial membrane, EC 2.3.1.23
   monolysocardiolipin (1-16:1, 2-16:1, 4-18:1) + phosphatidylcholine (1-16:1, 2-16:1) <-> cardiolipin (1-16:1, 2-16:1, 3-16:1, 4-18:1) + 1-acylglycerophosphocholine (16:1)  (mitochondrial membrane)
   Genes: Hanpo2_17521
   Evidence: PMID 22345606

68. MLCL (1-16:1, 2-16:1, 4-18:1):PC (1-18:0, 2-16:1) acyltransferase, mitochondrial membrane, EC 2.3.1.23
   monolysocardiolipin (1-16:1, 2-16:1, 4-18:1) + phosphatidylcholine (1-18:0, 2-16:1) <-> cardiolipin (1-16:1, 2-16:1, 3-16:1, 4-18:1) + 1-acylglycerophosphocholine (18:0)  (mitochondrial membrane)
   Genes: Hanpo2_17521
   Evidence: PMID 22345606

69. MLCL (1-16:1, 2-16:1, 4-18:1):PC (1-18:1, 2-16:1) acyltransferase, mitochondrial membrane, EC 2.3.1.23
   monolysocardiolipin (1-16:1, 2-16:1, 4-18:1) + phosphatidylcholine (1-18:1, 2-16:1) <-> cardiolipin (1-16:1, 2-16:1, 3-16:1, 4-18:1) + 1-acylglycerophosphocholine (18:1)  (mitochondrial membrane)
   Genes: Hanpo2_17521
   Evidence: PMID 22345606

70. MLCL (2-16:1, 3-16:0, 4-18:1):PC (1-18:1, 2-16:1) acyltransferase, mitochondrial membrane, EC 2.3.1.23
   monolysocardiolipin (2-16:1, 3-16:0, 4-18:1) + phosphatidylcholine (1-18:1, 2-16:1) <-> cardiolipin (1-16:1, 2-16:1, 3-16:0, 4-18:1) + 1-acylglycerophosphocholine (18:1)  (mitochondrial membrane)
   Genes: Hanpo2_17521
   Evidence: PMID 22345606

71. MLCL (2-16:1, 3-16:0, 4-18:1):PC (1-16:0, 2-16:1) acyltransferase, mitochondrial membrane, EC 2.3.1.23
   monolysocardiolipin (2-16:1, 3-16:0, 4-18:1) + phosphatidylcholine (1-16:0, 2-16:1) <-> cardiolipin (1-16:1, 2-16:1, 3-16:0, 4-18:1) + 1-acylglycerophosphocholine (16:0)  (mitochondrial membrane)
   Genes: Hanpo2_17521
   Evidence: PMID 22345606

72. MLCL (2-16:1, 3-16:0, 4-18:1):PC (1-18:0, 2-16:1) acyltransferase, mitochondrial membrane, EC 2.3.1.23
   monolysocardiolipin (2-16:1, 3-16:0, 4-18:1) + phosphatidylcholine (1-18:0, 2-16:1) <-> cardiolipin (1-16:1, 2-16:1, 3-16:0, 4-18:1) + 1-acylglycerophosphocholine (18:0)  (mitochondrial membrane)
   Genes: Hanpo2_17521
   Evidence: PMID 22345606

73. MLCL (2-16:1, 3-16:0, 4-18:1):PC (1-18:0, 2-18:1) acyltransferase, mitochondrial membrane, EC 2.3.1.23
   monolysocardiolipin (2-16:1, 3-16:0, 4-18:1) + phosphatidylcholine (1-18:0, 2-18:1) <-> cardiolipin (1-18:1, 2-16:1, 3-16:0, 4-18:1) + 1-acylglycerophosphocholine (18:0)  (mitochondrial membrane)
   Genes: Hanpo2_17521
   Evidence: PMID 22345606

74. CL (1-18:1, 2-16:1, 3-16:0, 4-18:1) phospholipase (3-position), mitochondrial membrane, EC 3.5.1.-
   H2O + cardiolipin (1-18:1, 2-16:1, 3-16:0, 4-18:1) -> H+ + palmitate + monolysocardiolipin (1-18:1, 2-16:1, 4-18:1)  (mitochondrial membrane)
   Genes: Hanpo2_44972
   Evidence: PMID 22345606

75. MLCL (1-18:1, 2-16:1, 4-18:1):PC (1-16:0, 2-16:1) acyltransferase, mitochondrial membrane, EC 2.3.1.23
   monolysocardiolipin (1-18:1, 2-16:1, 4-18:1) + phosphatidylcholine (1-16:0, 2-16:1) <-> cardiolipin (1-18:1, 2-16:1, 3-16:1, 4-18:1) + 1-acylglycerophosphocholine (16:0)  (mitochondrial membrane)
   Genes: Hanpo2_17521
   Evidence: PMID 22345606

76. MLCL (2-16:1, 3-16:1, 4-18:1):PC (1-16:0, 2-18:1) acyltransferase, mitochondrial membrane, EC 2.3.1.23
   monolysocardiolipin (2-16:1, 3-16:1, 4-18:1) + phosphatidylcholine (1-16:0, 2-18:1) <-> cardiolipin (1-18:1, 2-16:1, 3-16:1, 4-18:1) + 1-acylglycerophosphocholine (16:0)  (mitochondrial membrane)
   Genes: Hanpo2_17521
   Evidence: PMID 22345606

77. MLCL (2-16:1, 3-16:1, 4-18:1):PC (1-16:1, 2-18:1) acyltransferase, mitochondrial membrane, EC 2.3.1.23
   monolysocardiolipin (2-16:1, 3-16:1, 4-18:1) + phosphatidylcholine (1-16:1, 2-18:1) <-> cardiolipin (1-18:1, 2-16:1, 3-16:1, 4-18:1) + 1-acylglycerophosphocholine (16:1)  (mitochondrial membrane)
   Genes: Hanpo2_17521
   Evidence: PMID 22345606

78. MLCL (2-16:1, 3-16:1, 4-18:1):PC (1-18:0, 2-18:1) acyltransferase, mitochondrial membrane, EC 2.3.1.23
   monolysocardiolipin (2-16:1, 3-16:1, 4-18:1) + phosphatidylcholine (1-18:0, 2-18:1) <-> cardiolipin (1-18:1, 2-16:1, 3-16:1, 4-18:1) + 1-acylglycerophosphocholine (18:0)  (mitochondrial membrane)
   Genes: Hanpo2_17521
   Evidence: PMID 22345606

79. MLCL (2-16:1, 3-16:1, 4-18:1):PC (1-18:1, 2-18:1) acyltransferase, mitochondrial membrane, EC 2.3.1.23
   monolysocardiolipin (2-16:1, 3-16:1, 4-18:1) + phosphatidylcholine (1-18:1, 2-18:1) <-> cardiolipin (1-18:1, 2-16:1, 3-16:1, 4-18:1) + 1-acylglycerophosphocholine (18:1)  (mitochondrial membrane)
   Genes: Hanpo2_17521
   Evidence: PMID 22345606

80. MLCL (1-18:1, 2-16:1, 4-18:1):PC (1-16:1, 2-16:1) acyltransferase, mitochondrial membrane, EC 2.3.1.23
   monolysocardiolipin (1-18:1, 2-16:1, 4-18:1) + phosphatidylcholine (1-16:1, 2-16:1) <-> cardiolipin (1-18:1, 2-16:1, 3-16:1, 4-18:1) + 1-acylglycerophosphocholine (16:1)  (mitochondrial membrane)
   Genes: Hanpo2_17521
   Evidence: PMID 22345606

81. MLCL (1-18:1, 2-16:1, 4-18:1):PC (1-18:0, 2-16:1) acyltransferase, mitochondrial membrane, EC 2.3.1.23
   monolysocardiolipin (1-18:1, 2-16:1, 4-18:1) + phosphatidylcholine (1-18:0, 2-16:1) <-> cardiolipin (1-18:1, 2-16:1, 3-16:1, 4-18:1) + 1-acylglycerophosphocholine (18:0)  (mitochondrial membrane)
   Genes: Hanpo2_17521
   Evidence: PMID 22345606

82. MLCL (1-18:1, 2-16:1, 4-18:1):PC (1-18:1, 2-16:1) acyltransferase, mitochondrial membrane, EC 2.3.1.23
   monolysocardiolipin (1-18:1, 2-16:1, 4-18:1) + phosphatidylcholine (1-18:1, 2-16:1) <-> cardiolipin (1-18:1, 2-16:1, 3-16:1, 4-18:1) + 1-acylglycerophosphocholine (18:1)  (mitochondrial membrane)
   Genes: Hanpo2_17521
   Evidence: PMID 22345606

83. MLCL (2-16:1, 3-16:0, 4-18:1):PC (1-18:1, 2-18:1) acyltransferase, mitochondrial membrane, EC 2.3.1.23
   monolysocardiolipin (2-16:1, 3-16:0, 4-18:1) + phosphatidylcholine (1-18:1, 2-18:1) <-> cardiolipin (1-18:1, 2-16:1, 3-16:0, 4-18:1) + 1-acylglycerophosphocholine (18:1)  (mitochondrial membrane)
   Genes: Hanpo2_17521
   Evidence: PMID 22345606

84. MLCL (2-16:1, 3-16:0, 4-18:1):PC (1-16:0, 2-18:1) acyltransferase, mitochondrial membrane, EC 2.3.1.23
   monolysocardiolipin (2-16:1, 3-16:0, 4-18:1) + phosphatidylcholine (1-16:0, 2-18:1) <-> cardiolipin (1-18:1, 2-16:1, 3-16:0, 4-18:1) + 1-acylglycerophosphocholine (16:0)  (mitochondrial membrane)
   Genes: Hanpo2_17521
   Evidence: PMID 22345606

85. MLCL (2-16:1, 3-16:0, 4-18:1):PC (1-16:1, 2-18:1) acyltransferase, mitochondrial membrane, EC 2.3.1.23
   monolysocardiolipin (2-16:1, 3-16:0, 4-18:1) + phosphatidylcholine (1-16:1, 2-18:1) <-> cardiolipin (1-18:1, 2-16:1, 3-16:0, 4-18:1) + 1-acylglycerophosphocholine (16:1)  (mitochondrial membrane)
   Genes: Hanpo2_17521
   Evidence: PMID 22345606

86. MLCL (2-18:1, 3-16:0, 4-16:1):PC (1-16:1, 2-16:1) acyltransferase, mitochondrial membrane, EC 2.3.1.23
   monolysocardiolipin (2-18:1, 3-16:0, 4-16:1) + phosphatidylcholine (1-16:1, 2-16:1) <-> cardiolipin (1-16:1, 2-18:1, 3-16:0, 4-16:1) + 1-acylglycerophosphocholine (16:1)  (mitochondrial membrane)
   Genes: Hanpo2_17521
   Evidence: PMID 22345606

87. CL (1-16:1, 2-18:1, 3-16:0, 4-16:1) phospholipase (3-position), mitochondrial membrane, EC 3.5.1.-
   H2O + cardiolipin (1-16:1, 2-18:1, 3-16:0, 4-16:1) -> H+ + palmitate + monolysocardiolipin (1-16:1, 2-18:1, 4-16:1)  (mitochondrial membrane)
   Genes: Hanpo2_44972
   Evidence: PMID 22345606

88. MLCL (1-16:1, 2-18:1, 4-16:1):PC (1-16:0, 2-16:1) acyltransferase, mitochondrial membrane, EC 2.3.1.23
   monolysocardiolipin (1-16:1, 2-18:1, 4-16:1) + phosphatidylcholine (1-16:0, 2-16:1) <-> cardiolipin (1-16:1, 2-18:1, 3-16:1, 4-16:1) + 1-acylglycerophosphocholine (16:0)  (mitochondrial membrane)
   Genes: Hanpo2_17521
   Evidence: PMID 22345606

89. MLCL (2-18:1, 3-16:1, 4-16:1):PC (1-16:0, 2-16:1) acyltransferase, mitochondrial membrane, EC 2.3.1.23
   monolysocardiolipin (2-18:1, 3-16:1, 4-16:1) + phosphatidylcholine (1-16:0, 2-16:1) <-> cardiolipin (1-16:1, 2-18:1, 3-16:1, 4-16:1) + 1-acylglycerophosphocholine (16:0)  (mitochondrial membrane)
   Genes: Hanpo2_17521
   Evidence: PMID 22345606

90. MLCL (2-18:1, 3-16:1, 4-16:1):PC (1-16:1, 2-16:1) acyltransferase, mitochondrial membrane, EC 2.3.1.23
   monolysocardiolipin (2-18:1, 3-16:1, 4-16:1) + phosphatidylcholine (1-16:1, 2-16:1) <-> cardiolipin (1-16:1, 2-18:1, 3-16:1, 4-16:1) + 1-acylglycerophosphocholine (16:1)  (mitochondrial membrane)
   Genes: Hanpo2_17521
   Evidence: PMID 22345606